iAM_Pk459: Pentose phosphate pathway
Organism: Plasmodium knowlesi strain H
9 reactions and 6 genes.
The model file names no subsystems; reactions are grouped by the subsystem or pathway that their identifiers have in BiGG, VMH, KEGG or MetaCyc, so a group may be only a fragment of its pathway.

- D-Glucose 6-phosphate + Nicotinamide adenine dinucleotide phosphate <-> 6-phospho-D-glucono-1,5-lactone + H+ + Nicotinamide adenine dinucleotide phosphate - reduced in the cytosol. Glucose 6-phosphate dehydrogenase (EC 1.1.1.363, 1.1.1.49), encoded by PKNH_1228300. Rhea 15842, 15843; KEGG R00835; MetaNetX MNXR99907.
- 6-phospho-D-glucono-1,5-lactone + H2O -> 6-Phospho-D-gluconate + H+ in the cytosol. 6-phosphogluconolactonase (EC 3.1.1.31), encoded by PKNH_1228300. Rhea 12559, 12556; KEGG R02035; MetaNetX MNXR102539.
- 6-Phospho-D-gluconate + Nicotinamide adenine dinucleotide phosphate -> CO2 + Nicotinamide adenine dinucleotide phosphate - reduced + D-Ribulose 5-phosphate in the cytosol. Phosphogluconate dehydrogenase (EC 1.1.1.44, 1.1.1.351), encoded by PKNH_1227400. Rhea 10116, 10117; KEGG R01528; MetaNetX MNXR100389.
- D-Ribulose 5-phosphate <-> D-Xylulose 5-phosphate in the cytosol. Ribulose 5-phosphate 3-epimerase (EC 5.1.3.1), encoded by PKNH_1439100. Rhea 13677, 13680; KEGG R01529; MetaNetX MNXR104083.
- Alpha-D-Ribose 5-phosphate + D-Xylulose 5-phosphate <-> Glyceraldehyde 3-phosphate + Sedoheptulose 7-phosphate in the cytosol. Transketolase (EC 2.2.1.1), encoded by PKNH_1139600. MetaNetX MNXR104868.
- Glyceraldehyde 3-phosphate + Sedoheptulose 7-phosphate <-> D-Erythrose 4-phosphate + D-Fructose 6-phosphate in the cytosol. Transaldolase (EC 2.2.1.2), no gene assigned. Rhea 17056, 17055; KEGG R01827; MetaNetX MNXR104715.
- D-Erythrose 4-phosphate + D-Xylulose 5-phosphate <-> D-Fructose 6-phosphate + Glyceraldehyde 3-phosphate in the cytosol. Transketolase (EC 2.2.1.1), encoded by PKNH_1139600. Rhea 27627, 27628; KEGG R01830; MetaNetX MNXR104869.
- Alpha-D-Ribose 5-phosphate <-> D-Ribulose 5-phosphate in the cytosol. Ribose-5-phosphate isomerase (EC 5.3.1.6), encoded by PKNH_1018500. MetaNetX MNXR104084.
- D-Glucose 6-phosphate -> Beta D glucose 6 phosphate in the cytosol. Glucose 6 phosphate isomerase (EC 5.3.1.9, 5.1.3.15), encoded by PKNH_0422600. MetaNetX MNXR99909.

Genes: PKNH_1228300, PKNH_0422600, PKNH_1227400, PKNH_1439100, PKNH_1018500, PKNH_1139600